Organism: Homo sapiens

Regulation collected from pathway and interaction resources:
- NECTIN1 (Nectin-1) acts on [this gene product] [CellCall, CellChatDB, CellPhoneDB, DIP, HINT, HPMR, HPRD, IntAct, Lit-BM-17, SPIKE, Wang, connectomeDB2020; PMID 23027581, 11544254, 22902367, 21982860, 12011057]
- AFDN (Afadin) acts on [this gene product] [CellTalkDB, Cellinker, DOMINO, Fantom5, HPRD, Ramilowski2015, SPIKE, STRING, Wang, connectomeDB2020, iTALK; PMID 25926640, 11544254, 15811349]
- NECTIN2 (Nectin-2) acts on [this gene product] [CellCall, Cellinker, Lit-BM-17, Wang; PMID 32589946, 21982860]
- [this gene product] ([this gene product]) acts on [this gene product] [Cellinker, DIP, HINT, IntAct, connectomeDB2020; PMID 11544254, 22902367]
- CD34 (Hematopoietic progenitor cell antigen CD34) acts on [this gene product] [Cellinker; PMID 32589946]
- GUCY2D (Retinal guanylyl cyclase 1) acts on [this gene product] [Cellinker; PMID 32589946]
- PVR (Poliovirus receptor) acts on [this gene product] [Cellinker; PMID 32589946]
- Signalling regulators without a cited paper, each activates [this gene product]: ADAM17 [Wang]
- Signalling regulators without a cited paper, each acts on [this gene product]: PAPLN [Fantom5, STRING, iTALK]
- AR (Androgen receptor) regulates transcription of [this gene product] [HTRIdb; PMID 20610535]
- hsa-miR-31* targets the mRNA of [this gene product] [miRTarBase; PMID 27507538]

Intercellular roles and location: adherens junction, adhesion, cell adhesion, cell surface, cell surface ligand, extracellular, intracellular, ligand, plasma membrane, plasma membrane transmembrane, receptor, secreted, transmembrane, transmembrane predicted

Target: NECTIN4
Identifier: Q96NY8
Protein name: Nectin-4